A human gene variant entry

Variations
* mutations; OmimVar: 300473

Networks
* CRH-ACTH-cortisol signaling (nt06310)

Diseases
* Adrenal hypoplasia, congenital (H01772)

Name of this variant: NROB1 mutation
KEGG variant 190v1, Homo sapiens
Type: Loss of function
Gene: NR0B1  nuclear receptor subfamily 0 group B member 1

References
* Ito M et al. DAX-1 inhibits SF-1-mediated transactivation via a carboxy-terminal domain that is deleted in adrenal hypoplasia congenita. Mol Cell Biol 17:1476-83 (1997) PMID:9032275
* Fichna M et al. Adrenal hypoplasia congenita - an uncommon reason of primary adrenal insufficiency. Ann Endocrinol (Paris) 71:309-13 (2010) doi:10.1016/j.ando.2010.04.003
* Brown P et al. Identification of a novel missense mutation that is as damaging to DAX-1 repressor function as a nonsense mutation. J Clin Endocrinol Metab 88:1341-9 (2003) doi:10.1210/jc.2002-021560
* Muscatelli F et al. Mutations in the DAX-1 gene give rise to both X-linked adrenal hypoplasia congenita and hypogonadotropic hypogonadism. Nature 372:672-6 (1994) PMID:7990958
* Yanase T et al. New mutations of DAX-1 genes in two Japanese patients with X-linked congenital adrenal hypoplasia and hypogonadotropic hypogonadism. J Clin Endocrinol Metab 81:530-5 (1996) PMID:8636263
* Hoivik EA et al. Molecular aspects of steroidogenic factor 1 (SF-1). Mol Cell Endocrinol 315:27-39 (2010) doi:10.1016/j.mce.2009.07.003
